Relations of Homo sapiens LINC01410 in Comparative Toxicogenomics Database, through Pathway Commons

LINC01410 is affected by S-(1,2-dichlorovinyl)-L-cysteine [PMID 35811015]; lipopolysaccharide [PMID 35811015]; methylparaben [PMID 31745603]; sodium arsenite [PMID 34032870].